# PIN1
Type: protein
Organism: Homo sapiens
Identifier: Q13526
Protein name: Peptidyl-prolyl cis-trans isomerase NIMA-interacting 1

Targets:
- PIN1 up-regulates MYC by binding. PMID 23716601
- PIN1 up-regulates NOTCH1 by binding. PMID 19151708
- PIN1 destabilizes IRF3 by binding. PMID 16699525
- PIN1 destabilizes KLF10 by binding. PMID 23994618
- PIN1 up-regulates the activity of IRS1 by isomerization. PMID 23720771
- PIN1 down-regulates the activity of XPO5 by isomerization; target modified by phosphorylation:Ser416;Ser497;Thr345. PMID 27846390
- PIN1 represses the expression of IFNB1 by transcriptional regulation. PMID 16699525